Pathway: methylglyoxal degradation
Organism: Schistosoma mansoni (Blood fluke)

Class: Secondary metabolite metabolism

Sub-pathway: (R)-lactate from methylglyoxal
Step 2 of 2: Probable hydroxyacylglutathione hydrolase, UniProt Q26547, EC 3.1.2.6
  an S-(2-hydroxyacyl)glutathione + H2O = a 2-hydroxy carboxylate + glutathione + H(+) [RHEA:21864]
  Cofactors: Zn(2+)
  Function: Thiolesterase that catalyzes the hydrolysis of S-D-lactoyl-glutathione to form glutathione and D-lactic acid.
